# galactose-6-sulfurylase
EC 2.5.1.5
Class: Transferases > Transferring alkyl or aryl groups, other than methyl groups > Transferring alkyl or aryl groups, other than methyl groups (only sub-subclass identified to date)
Systematic name: D-galactose-6-sulfate:alkyltransferase (cyclizing)
Also called: porphyran sulfatase; galactose-6-sulfatase; galactose 6-sulfatase

Reaction
* Eliminates sulfate from the D-galactose 6-sulfate residues of porphyran, producing 3,6-anhydrogalactose residues

History
* EC 2.5.1.5 created 1965

References
* REES DA. Enzymic desulphation of porphyran. Biochem J 80:449-53 (1961) PMID:13740282
* Rees DA. Enzymic synthesis of 3:6-anhydro-l-galactose within porphyran from l-galactose 6-sulphate units. Biochem J 81:347-52 (1961) PMID:16748934
